MBTD1: pathway-derived functional interactions
Reactome functional interaction network. Organism: Homo sapiens.

MBTD1 is acted on by [expression control] EP300.